Pathway figure: Comparison of conventional synthetic strategies and the photocatalytic retrosynthetic pathway proposed by PhotoCat-Retro
Paper: An artificial intelligence-driven synthesis planning platform (PhotoCat) for photocatalysis. Jiangcheng Xu, et al. Commun Chem. 2026;9(NA). PMC12913628, F8

Caption: a–c Representative literature-reported approaches for aromatic ketone 9 synthesis based on Pd-catalyzed two-electron acylation strategies. d The retrosynthetic disconnection proposed by PhotoCat-Retro, featuring a photocatalytic radical acylation between nitrobenzene 7 and pyruvic acid 8, which was subsequently validated experimentally
